Reaction: UWM6 (MNXM5330) = prejadomycin (MNXM6392) + H2O (WATER)
Mass and charge balanced.
Compounds:
- UWM6 (MNXM5330; metacycM:CPD-12949), C19H18O6, charge 0, SMILES C[C@]1(O)CC(=O)[C@@H]2C3=CC4=CC=CC(O)=C4C(O)=C3C(=O)C[C@]2(O)C1
- prejadomycin (MNXM6392; metacycM:CPD-12950), C19H16O5, charge 0, SMILES CC1=CC(=O)[C@@H]2C3=CC4=CC=CC(O)=C4C(O)=C3C(=O)C[C@]2(O)C1
- H2O (WATER; mnx:WATER), H2O, charge 0, SMILES [H]O[H]

The same reaction in each source database:
- KEGG: UWM6 <=> 2,3-Dehydro-UWM6 + H2O
- MetaCyc: UWM6 => prejadomycin + H2O
- ModelSEED: UWM6 = H2O + 2,3-Dehydro-UWM6

Names: R09342; UWM6 dehydratase
EC numbers: 4.2.1
Source identifiers: KEGG R09342, MetaCyc RXN-11981, ModelSEED rxn16183
MetaNetX MNXR112772
